Clcf1 (MGI:MGI:1930088)
GO-CAM causal activity model. Organism: Mus musculus.

Annotated activities:
- Clcf1 has cytokine activity [PMID 10500198]
- Clcf1 acts causally upstream of or within B cell differentiation [PMID 10500198]
- Clcf1 acts causally upstream of or within cell surface receptor signaling pathway via JAK-STAT [PMID 10500198]
- Clcf1 acts causally upstream of or within cell surface receptor signaling pathway [PMID 10500198]